Candidate Homo sapiens genes, from OCR of the figure and alias matching: IGFBP3, SERPINE2, NAMPT, GRN, LOXL2, LGALS3, FBN1, LOX, THBS1, MMP3, BMPER, EN1, LAMB2, GSN, AIMP1, RPS4X, COPS4, RPS9, RPS3, RPS14, ACTB, GAPDH, ROCK2, RRBP1, CCAR2, PSMD2, LDHA, HSPA4, HGS, FASN, PRDX4, COPE, RPS27L, GLUL, PRKCSH, RPL19, HEXB, EIF3L, DPYSL2, PDXK, SCAMP3, RPS6, EIF3B, VIM, COPB2, EIF3K, RPL23A, HNRNPK, HNRNPA2B1, RPS3A, PRPF8, PSMC3, NPM1, FKBP4, HDAC2, TPR, PML, PPM1G, NFKB2, SF3A2, HNRNPAB, HNRNPU, HNRNPA1, HNRNPA0, LMNA, MVP, MIF, PLIN3, AHCY, EIF3H, EIF3C, SH3BP4, EIF3A, SMC1A, PRKDC, DNAJA1
Candidate Mus musculus genes, from OCR of the figure and alias matching: Igfbp3, Serpine2, Nampt, Grn, Loxl2, Lgals3, Fbn1, Lox, Thbs1, Mmp3, Bmper, En1, Lamb2, Gsn, Aimp1, Rps4x, Cops4, Rps9, Rps3, Rps14, Actb, Gapdh, Rock2, Rrbp1, Ccar2, Psmd2, Ldha, Hspa4, Hgs, Fasn, Prdx4, Cope, Rps27l, Glul, Prkcsh, Rpl19, Hexb, Eif3l, Dpysl2, Pdxk, Hk, Scamp3, Sh3, Rps6, Eif3b, Vim, Copb2, Eif3k, Rpl23a, Hnrnpk, Hnrnpa2b1, Prpf8, Psmc3, Npm1, Fkbp4, Hdac2, Tpr, Pml, Ppm1g, Nfkb2, Sf3a2, Hnrnpab, Hnrnpu, Hnrnpa1, Hnrnpa0, Lmna, Mvp, Mif, Plin3, Ahcy, Eif3h, Eif3c, Sh3bp4, Eif3a, Smc1a, Prkdc, Dnaja1

Caption: MS and network analysis of hypoxic exosomal proteome. Ingenuity pathway analysis of 136 proteins that are elevated by 1.2 fold or greater in exosomes secreted by hypoxic U87MG cells. Network mapping of secreted proteins detected in hypoxic exosomes by MS (n = 3) shows their cellular localization, their interactive partners and the various biological functions that these proteins are potentially involved in. Nodes colored orange indicate upregulated pathways while nodes colored blue indicate downregulated pathways.
Paper: Hypoxia-derived exosomes induce putative altered pathways in biosynthesis and ion regulatory channels in glioblastoma cells. Rajshekhar A. Kore, et al. Biochem Biophys Rep. 2018 Jul;14:104-113. PMC5986551, F2
Pathway figure: MS and network analysis of hypoxic exosomal proteome
